Genetic variation in the eicosanoid pathway is associated with non-small-cell lung cancer (NSCLC) survival.
Genetic variation in the eicosanoid pathway is associated with non-small-cell lung cancer (NSCLC) survival. Lindsay N. Sausville, et al. PLoS One. 2017;12(7):e0180471. PMC5509150, Fig 2

Arachidonic acid is first metabolized by COX-1 or COX-2 to synthesize PGH2. Five different types of prostaglandin synthases act on this intermediate to generate the various eicosanoids shown above. In addition, subsequent dehydration/isomerization of PGD2 can create 15d-PGJ2. With the exception of three eicosanoids, 15d-PGJ2, PGD2, and PGI2, all of the COX-derived eicosanoids are thought to be pro-tumorigenic. COX-derived eicosanoids in green are pro-tumorigenic, while those in blue are anti-tumorigenic. Abbreviations are as followed: 15-deoxy-Δ12,14-PGJ2 (15d-PGJ2), arachidonic acid (AA), prostaglandin D2 (PGD2), prostaglandin E2 (PGE2), prostaglandin F2α (PGF2α), prostaglandin H2 (PGH2), prostaglandin I2 (PGI2), and thromboxane A2 (TXA2).

Text mining of the figure suggests these Homo sapiens genes: COX7B, COX11, PGF, COX7A2, COX10, COX8A, HPGDS, COX4I2, COX17, COX7A1, COX4I1, COX8C, COX6A2, COX6B2, COX5A, COX5B, COX6B1, COX7B2, COX6A1, COX15
